Pathway figure: Strategies for inhibition of the STAT3 signaling pathway
Paper: Natural Sesquiterpene Lactones Enhance Chemosensitivity of Tumor Cells through Redox Regulation of STAT3 Signaling. Elena Butturini, et al. Oxid Med Cell Longev. 2019;2019:4568964. PMC6855087, Figure 2
Possible Homo sapiens genes, matched automatically to the figure's text: JAK1, JAK2, JAK3, TYK2, STAT3

Caption: Strategies for inhibition of the STAT3 signaling pathway. Several agents targeting various nodes of STAT3 cascade have been developed. Agents that act on nodes 1 and 2 indirectly switch off STAT3 signaling. Compounds at node 3 directly target STAT3 protein or its DNA-binding downmodulating STAT3 activation. p-STAT3: phosphorylated STAT3; p-JAKs: phosphorylated JAKs.
